Relations of Homo sapiens dopaminium(1+) in Recon X, through Pathway Commons
These relations were computed from reaction records, so a cited paper may support only one of the underlying steps.

dopaminium(1+) is produced from (S)-salsolinol [PMID 8891913, 10556560]; L-dopa; Salsolinol 1-carboxylate [PMID 8891914, 10556560]; dopaminoquinone [PMID 9164836]; norlaudanosoline [PMID 8891913, 10556560]; norsalsolinol [PMID 8891913].
dopaminium(1+) is used to produce (S)-salsolinol [PMID 8891913, 10556560]; 3,4-dihydroxyphenylacetaldehyde [PMID 8920635, 9653080, 15035803]; 3-methoxytyramine [PMID 1847521, 7057187, 10581325, 18794526, 18953341, 20976142]; S-adenosyl-L-homocysteine [PMID 1847521]; Salsolinol 1-carboxylate [PMID 8891914, 10556560]; adenosine 3',5'-bismonophosphate(4-) [PMID 6139755, 6770210, 11535246, 14622112, 15293241, 15358107]; ammonium [PMID 8920635, 9653080, 15035803]; dehydroascorbide(1-); dopamine 3-O-sulfate [PMID 6139755, 6770210, 11535246, 14622112, 15293241, 15358107]; dopaminoquinone [PMID 9164836]; hydrogen peroxide [PMID 6408492, 8920635, 9653080, 15035803]; noradrenaline; norlaudanosoline [PMID 8891913, 10556560]; norsalsolinol [PMID 8891913].
dopaminium(1+) reacts with 3'-phosphonato-5'-adenylyl sulfate(4-) [PMID 6139755, 6770210, 11535246, 14622112, 15293241, 15358107]; 3,4-dihydroxyphenylacetaldehyde [PMID 8891913, 10556560]; L-ascorbate [PMID 1857555, 3443096, 7961964]; S-adenosyl-L-methionine [PMID 1847521]; acetaldehyde [PMID 8891913, 10556560]; formaldehyde [PMID 8891913]; hydrogen peroxide [PMID 9164836]; pyruvate [PMID 8891914, 10556560].